Kinase: Dapk1 (death associated protein kinase 1)
Organism: Mus musculus
Source: PhosphoSitePlus kinase-substrate dataset
Notation: residue and position, then seven residues on each side, with modifiable residues in lower case

Substrates (4):
- Myl12b (myosin, light chain 12B, regulatory): S20 KRPQRAtsNVFAMFD (in vivo and in vitro); T19 KKRPQRAtsNVFAMF (in vivo and in vitro)
- Grin2b (glutamate receptor, ionotropic, NMDA2B (epsilon 2)): S1303 NKLRRQHsyDtFVDL in NMDAR2_C (in vivo, human kinase); S1303 NKLRRQHsyDtFVDL in NMDAR2_C (in vivo and in vitro)
- Pin1 (peptidyl-prolyl cis/trans isomerase, NIMA-interacting 1): S73 HSQSRRPsSWRQEKI in Rotamase (in vivo, human kinase)
- Dapk1 (death associated protein kinase 1): S308 ARKKWKQsVRLISLC (in vitro, human kinase); S308 ARKKWKQsVRLISLC (in vivo)
